A compound

## Properties
Formula: C10H13NO2
Exact mass: 179.0946
Mol weight: 179.2157

## Classification
Pesticides > Pesticides > Insecticides > Carbamate insecticides

The compound described above: Xylylcarb
KEGG compound C14579
Also called: 3,4-Dimethylphenyl methylcarbamate; Meobal; MPMC

## Cross-references
CAS: 2425-10-7
PubChem: 17395579
ChEBI: 35048
NIKKAJI: J3.027I
